# tryptophan 2-monooxygenase
EC 1.13.12.3
Class: Oxidoreductases > Acting on single donors with incorporation of molecular oxygen (oxygenases) > With incorporation of one atom of oxygen (internal monooxygenases or internal mixed-function oxidases)
Systematic name: L-tryptophan:oxygen 2-oxidoreductase (decarboxylating)
Also called: tms1 (gene name); iaaM (gene name)

[Reaction]
  L-tryptophan + O2 = (indol-3-yl)acetamide + CO2 + H2O

[Reactions in KEGG]
  L-Tryptophan + Oxygen <=> (Indol-3-yl)acetamide + CO2 + H2O (R00679)

[Substrates]
  L-tryptophan; O2

[Products]
  (indol-3-yl)acetamide; CO2; H2O

[Pathways]
  Tryptophan metabolism (map00380)
  Metabolic pathways (map01100)

[Comment]
  The enzyme, studied from phytopathogenic bacteria such as Pseudomonas savastanoi, is involved in a pathway for the production of (indol-3-yl)acetate (IAA), the main auxin hormone in plants.

[Orthologs]
  tryptophan 2-monooxygenase (iaaM, K00466)

[History]
  EC 1.13.12.3 created 1972

[References]
  Kosuge T et al. Microbial synthesis and degradation of indole-3-acetic acid. I. The conversion of L-tryptophan to indole-3-acetamide by an enzyme system from Pseudomonas savastanoi. J Biol Chem 241:3738-44 (1966) PMID:5916389
  Kuo TT and Kosuge T. Factors influencing the production and further metabolism of indole-3-acetic acid by Pseudomonas savastanoi. J Gen Appl Microbiol 15:51-63 (1969)
  Hutcheson SW and Kosuge T. Regulation of 3-indoleacetic acid production in Pseudomonas syringae pv. savastanoi. Purification and properties of tryptophan 2-monooxygenase. J Biol Chem 260:6281-7 (1985) PMID:3997822
  Onckelen HV et al. AgrobacteriumT-DNA gene1codes for tryptophan 2-monooxygenase activity in tobacco crown gall cells. FEBS Lett 198:357-360 (1986)
  Emanuele JJ and Fitzpatrick PF. Mechanistic studies of the flavoprotein tryptophan 2-monooxygenase. 1. Kinetic mechanism. Biochemistry 34:3710-5 (1995) PMID:7893667
